GABA-A receptor (GABRA1, GABRB2, GABRG2)
Homo sapiens, CORUM

Functions: monoatomic ion channel activity; chloride transport
Disease: Epilepsy, juvenile mioclonic.
Purification: biochemical
Reference: PMID 11992121

Subunits (3):
- GABRA1 (gamma-aminobutyric acid type A receptor subunit alpha1): Gamma-aminobutyric acid receptor subunit alpha-1
- GABRB2 (gamma-aminobutyric acid type A receptor subunit beta2): Gamma-aminobutyric acid receptor subunit beta-2
- GABRG2 (gamma-aminobutyric acid type A receptor subunit gamma2): Gamma-aminobutyric acid receptor subunit gamma-2
